Probable E3 ubiquitin-protein ligase HERC1 (gene HERC1, UniProt Q15751, HMDBP08447, locus 15q22); also called HECT domain and RCC1-like domain-containing protein 1, p532, p619

Organism: Homo sapiens
EC: 2.3.2.26
Location: Cytoplasm; Peripheral membrane protein; Membrane; Golgi apparatus; cytosol
General function: Involved in acid-amino acid ligase activity
Specific function: Involved in membrane trafficking via some guanine nucleotide exchange factor (GEF) activity and its ability to bind clathrin. Acts as a GEF for Arf and Rab, by exchanging bound GDP for free GTP. Binds phosphatidylinositol-4,5-bisphosphate, which is required for GEF activity. May also act as a E3 ubiquitin- protein ligase which accepts ubiquitin from an E2 ubiquitin- conjugating enzyme in the form of a thioester and then directly transfers the ubiquitin to targeted substrates
Domains: WD40 (PF00400), RCC1 (PF00415), HECT (PF00632), SPRY (PF00622)

Associated metabolites
Guanosine triphosphate; Adenosine monophosphate; Pyrophosphate; Adenosine triphosphate; Phosphate; Guanosine diphosphate; Guanosine monophosphate

Gene Ontology
Component: cell part; intracellular
Function: acid-amino acid ligase activity; ligase activity, forming carbon-nitrogen bonds; ligase activity; catalytic activity
Process: macromolecule metabolic process; macromolecule modification; protein modification process; metabolic process

References
PMID 15489334, PMID 18669648, PMID 19690332, PMID 17081983, PMID 19413330, PMID 17525332, PMID 18220336, PMID 17287340, PMID 16572171, PMID 12650930, PMID 8861955, PMID 15642342, PMID 9233772, PMID 14960311, PMID 16464865